ZBTB47 (zinc finger and BTB domain containing 47)
Signalling relations curated in SPIKE. Organism: Homo sapiens.

Interacts with: CBFA2T3 (IP) [PMID 20116376]